Organism: Anoxybacillus flavithermus WK1
Source: RegPrecise 3
Regulator type: RNA regulatory element
Size: 2 genes in 1 operons
Method: comparative genomics reconstruction; positions are relative to the first gene's start codon

Regulated operons:
- rplJ-rplL. Element: AGCGAATATCATTTG... at -134 (score 83). Genes: rplJ (Aflv_0094): 50S ribosomal protein L10; rplL (Aflv_0095): LSU ribosomal protein L7/L12 (P1/P2).

Regulon: L10_leader regulon
Biological process: Ribosome biogenesis
Regulator family: RF00557
Regulog: L10_leader - Bacillales
